HDAC9 (Homo sapiens): relations recorded in NCI Pathway Interaction Database
Pathway Commons derived these pairs by rule from the database's reactions. Any PMIDs belong to those reactions, and may not test the pair.

HDAC9 changes the state of H2AC20; H2BC21; H3C13; H3C14; H3C15; H4C1; H4C11; H4C12; H4C13; H4C14; H4C15; H4C16; H4C2; H4C3; H4C4; H4C5; H4C6; H4C8; H4C9.